ASF1A (anti-silencing function 1A histone chaperone)
Homo sapiens, CollecTRI2

Regulator class: candidate transcription cofactor
Content: signed links from curated resources and from text mining of abstracts (ExTRI2); counts in brackets are statements of an increase or a decrease

Activated targets (8):
- ASF1B (anti-silencing function 1B histone chaperone): ExTRI2; PMID 21179005
- TERT (telomerase reverse transcriptase): ExTRI2; PMID 30692519
- MYC (MYC proto-oncogene, bHLH transcription factor): ExTRI2; PMID 28625518
- IFNB1 (interferon beta 1): ExTRI2 (2 up, 0 down); PMID 27596240
- ZEB1 (zinc finger E-box binding homeobox 1): ExTRI2; PMID 28625518
- LGR5 (leucine rich repeat containing G protein-coupled receptor 5): ExTRI2; PMID 28625518
- CCND1 (cyclin D1): ExTRI2; PMID 28625518
- POU5F1 (POU class 5 homeobox 1): ExTRI2; PMID 34906203

Repressed targets (5):
- CSF2 (colony stimulating factor 2): ExTRI2 (0 up, 2 down); PMID 31744829, 32024681
- CDH1 (cadherin 1): ExTRI2; PMID 28625518
- CDKN1A (cyclin dependent kinase inhibitor 1A): ExTRI2 (0 up, 3 down); PMID 30692519
- PRKDC (protein kinase, DNA-activated, catalytic subunit): ExTRI2; PMID 29954236
- TP53 (tumor protein p53): ExTRI2 (0 up, 2 down); PMID 30692519

Targets with no sign in the literature, given a positive sign by the database's default rules (3):
- FOLR1 (folate receptor alpha): ExTRI2; PMID 29982651
- MYOD1 (myogenic differentiation 1): ExTRI2; PMID 21173268
- MCM9 (minichromosome maintenance 9 homologous recombination repair factor): ExTRI2; PMID 23645555
